Relations of Homo sapiens PRMT1 in Comparative Toxicogenomics Database, through Pathway Commons
Pathway Commons computed the links between genes from records about chemicals. Many just mean that two genes share a chemical or a treatment in the cited papers.

PRMT1 controls expression of ALOX12 [PMID 23699174]; BNIP3 [PMID 23699174]; CYP3A4 [PMID 31877331]; EPHX2 [PMID 23699174]; FTH1 [PMID 23699174]; FTL [PMID 23699174]; GCLC [PMID 23699174]; HSP90AA1 [PMID 23699174]; KRT1 [PMID 23699174]; MB [PMID 23699174]; PRDX3 [PMID 23699174]; SPINK1 [PMID 23699174]; TRAPPC6A [PMID 23699174].
PRMT1 has its expression controlled by ESR2 [PMID 20884965]; INS [PMID 28628672]; NOG [PMID 27188386]; PIK3CA [PMID 20453058].
PRMT1 has its state changed by ALDH1A1 [PMID 16782888, 27793605]; ALDH1A2 [PMID 10862743, 12547725, 16166285, 16368932, 16782888, 16818722 and 4 more]; ALDH1A3 [PMID 16207763, 16782888, 16836633, 17473173, 17526768, 18831967 and 1 more]; CYP26A1 [PMID 16782888, 18059332]; CYP26B1 [PMID 16782888, 29379198]; HCAR2 [PMID 16386710, 16782888]; HCAR3 [PMID 16386710, 16782888]; HMOX1 [PMID 16782888, 21660147]; OGA; PPARG [PMID 16782888]; PTGDS [PMID 16386710, 16782888]; PTGS1 [PMID 16386710, 16782888]; RDH10 [PMID 16782888, 16982809]; SDR16C5 [PMID 16782888, 27793605].
PRMT1 is affected by 3-isobutyl-1-methyl-7H-xanthine [PMID 28628672]; Arsenic Trioxide [PMID 20458559]; CGP 52608 [PMID 28238834]; Delta(9)-tetrahydrocannabinol [PMID 29691375]; N(alpha)-methyl-L-tryptophan [PMID 31054353]; S-adenosyl-L-homocysteine [PMID 33577917]; Selenium [PMID 19244175]; Vitamin E [PMID 19244175]; acrylamide [PMID 32763439]; aflatoxin B1 [PMID 27153756]; all-trans-retinoic acid [PMID 16140955, 16782888, 17218384, 23724009, 33167477]; amiodarone [PMID 19774075]; benzatropine [PMID 34122009]; benzo[a]pyrene [PMID 19770486, 20106945, 21632981, 27901495]; berberine [PMID 27311644]; bisphenol A [PMID 21786754, 30903817, 34186270]; bisphenol F [PMID 28628672]; clozapine [PMID 34122009]; cobalt dichloride [PMID 19376846]; cyclosporin A [PMID 20106945]; dapsone [PMID 21440447]; dexamethasone [PMID 28628672]; diazinon [PMID 22964155]; dorsomorphin [PMID 27188386]; doxorubicin [PMID 29803840].
PRMT1 is affected by enzyme inhibitor [PMID 23301498]; ethyl methanesulfonate [PMID 23649840]; gallic acid [PMID 34408198]; genistein [PMID 20884965]; indometacin [PMID 28628672]; ivermectin [PMID 32959892]; methyl methanesulfonate [PMID 23649840]; obeticholic acid [PMID 15911693]; ribavirin [PMID 34919946]; ribonucleotide; sodium arsenite [PMID 20371982, 23699174]; sodium dodecyl sulfate [PMID 31734321]; thiophenes [PMID 16140955]; valproic acid [PMID 19136453, 23179753, 25979313, 26272509, 27188386, 28001369 and 1 more].
PRMT1 is in a complex with ABCB11; NR1H4; RARA; RORA.